EC 1.1.1.288: xanthoxin dehydrogenase (BRENDA)
Synonyms: ABA deficient 2, ABA2, glucose insensitive 1, Os03g0810800, SDR1, short-chain dehydrogenase/reductase1, wilty, xanthoxin oxidase, XDR
KEGG pathways: Biosynthesis of secondary metabolites; Carotenoid biosynthesis
MetaCyc pathways: abscisic acid biosynthesis

Taylor, I.B.; Burbidge, A.; Thompson, A.J. Control of abscisic acid synthesis (2000), J. Exp. Bot., 51, 1563-1574.
Organisms: Arabidopsis thaliana
Natural substrates and products: xanthoxin + NAD+ -> abscisic aldehyde + NADH + H+ (enzyme is involved in abscisic acid synthesis)

Gonzalez-Guzman, M.; Apostolova, N.; Belles, J.M.; Barrero, J.M.; Piqueras, P.; Ponce, M.R.; Micol, J.L.; Serrano, R.; Rodriguez, P.L. The short-chain alcohol dehydrogenase ABA2 catalyzes the conversion of xanthoxin to abscisic aldehyde (2002), Plant Cell, 14, 1833-1846.
Organisms: Arabidopsis thaliana
Natural substrates and products: xanthoxin + NAD+ -> abscisic aldehyde + NADH + H+ (last step in abscisic acid biosynthetic pathway, constitutively expressed, not upregulated in response to osmotic stress)
Substrates and products: xanthoxin + NAD+ -> abscisic aldehyde + NADH + H+

Cheng, W.H.; Endo, A.; Zhou, L.; Penney, J.; Chen, H.C.; Arroyo, A.; Leon, P.; Nambara, E.; Asami, T.; Seo, M.; Koshiba, T.; Sheen, J. A unique short-chain dehydrogenase/reductase in Arabidopsis glucose signaling and abscisic acid biosynthesis and functions (2002), Plant Cell, 14, 2723-2743.
Organisms: Arabidopsis thaliana
Natural substrates and products: xanthoxin + NAD+ -> abscisic aldehyde + NADH + H+ (enzyme is involved abscisic acid biosynthesis)
Cofactors: NAD+ (absolute requirement for)
KM: 0.0202 mM for xanthoxin
Localisation: cytosol
Cloning: expression in Pichia pastoris
Purification: recombinant enzyme
Names used: SDR1

Schwartz, S.H.; Leon-Kloosterziel, K.M.; Koornneef, M.; Zeevaart, J.A. Biochemical characterization of the aba2 and aba3 mutants in Arabidopsis thaliana (1997), Plant Physiol., 114, 161-166.
Organisms: Arabidopsis thaliana
Cofactors: NAD+
Names used: ABA2; xanthoxin oxidase

Sindhu, R.K.; Walton, D.C. Conversion of xanthoxin to abscisic acid by cell-free preparations from bean leaves (1987), Plant Physiol., 85, 916-921.
Organisms: Cucurbita maxima, Cucurbita maxima Duchesne, Phaseolus vulgaris, Pisum sativum, Vigna radiata, Zea mays
Protein: Duchesne [Cucurbita maxima, Cucurbita maxima Duchesne]
Natural substrates and products: xanthoxin + NAD+ -> abscisic aldehyde + NADH + H+ (neither water stress nor cycloheximide significantly affects the level of enzyme activity) [Phaseolus vulgaris]
Substrates and products: xanthoxin + NAD+ -> abscisic aldehyde + NADH + H+ [Phaseolus vulgaris]
Localisation: cytosol [Phaseolus vulgaris]; no significant activity is observed in chloroplast [Phaseolus vulgaris]
Source tissue: leaf [Pisum sativum, Zea mays, Vigna radiata, Cucurbita maxima]; root [Phaseolus vulgaris]

Sindhu, R.K.; Walton, D.C. Xanthoxin metabolism in cell-free preparations from wild-type and wilty mutants of tomato (1988), Plant Physiol., 88, 178-182.
Organisms: Phaseolus vulgaris, Solanum lycopersicum
Protein: Mii cv. Ailsa Craig, and wilty mutant notabilis [Solanum lycopersicum]
Natural substrates and products: xanthoxin + NAD+ -> abscisic aldehyde + NADH + H+ (enzyme is involved in biosynthesis of abscisic acid) [Phaseolus vulgaris, Solanum lycopersicum]
Source tissue: leaf [Phaseolus vulgaris, Solanum lycopersicum]

Parry, A.D.; Neill, S.J.; Horgan, R. Xanthoxin levels and metabolism in the wild-type and wilty mutants of tomato (1988), Planta, 173, 397-404.
Organisms: Solanum lycopersicum
Protein: Mill cv. Ailsa Craig and wilty mutant ntabilis
Natural substrates and products: xanthoxin + NAD+ -> abscisic aldehyde + NADH + H+

Cheng, W.H.; Chiang, M.H.; Hwang, S.G.; Lin, P.C. Antagonism between abscisic acid and ethylene in Arabidopsis acts in parallel with the reciprocal regulation of their metabolism and signaling pathways (2009), Plant Mol. Biol., 71, 61-80.
Organisms: Arabidopsis thaliana
Protein: ABA2 (Q9C826)
Natural substrates and products: different mutants: mutations in genes involved in the ethylene signal transduction pathway and a mutation at the start of exon 2
Inhibitors (-): 2.1fold reduced expression in Arabidopsis thaliana mutant aba2 with a mutation at the the start of exon 2
Source tissue: seedling
Names used: ABA deficient 2; glucose insensitive 1

Hwang, S.G.; Lin, N.C.; Hsiao, Y.Y.; Kuo, C.H.; Chang, P.F.; Deng, W.L.; Chiang, M.H.; Shen, H.L.; Chen, C.Y.; Cheng, W.H. The Arabidopsis short-chain dehydrogenase/reductase 3, an abscisic acid deficient 2 homolog, is involved in plant defense responses but not in ABA biosynthesis (2012), Plant Physiol. Biochem., 51, 63-73.
Organisms: Arabidopsis thaliana
Protein: SDR2a (Q9SCU0) (gene ABA2)
Natural substrates and products: xanthoxin + NAD+ -> abscisic aldehyde + NADH + H+ (multistep conversion)
Cofactors: NAD+
Function: malfunction (the aba2 mutant displays less seed dormancy, glucose insensitivity, small plat size, early flowering, and wiltness, no complementation by expression of AtSDR3, enotype, overview); comparative expression analysis of three AtSDR genes and their amino acid sequence alignment, overview
Source tissue: homologous AtSDR3 and AtABA2 have different spatial and temporal expression patterns
Variants: generation of aba2 mutants. The pABA2::SDR3 transgene fails to complement the aba2 mutant phenotype, and transgenic plants show the same levels of ABA as the aba2 mutants, phenotype, overview
Cloning: gene ABA2, encodes a short-chain dehydrogenase/reductase1 (SDR1) that catalyzes the multistep conversion of xanthoxin to abscisic aldehyde during abscisic acid biosynthesis in Arabidopsis thalian, genotyping
Names used: SDR1; short-chain dehydrogenase/reductase1

McAdam, S.A.; Sussmilch, F.C.; Brodribb, T.J.; Ross, J.J. Molecular characterization of a mutation affecting abscisic acid biosynthesis and consequently stomatal responses to humidity in an agriculturally important species (2015), AoB PLANTS, 7, plv091.
Organisms: Pisum sativum
Protein: A0A0K1H1P6
Function: physiological function (the so-called wilty mutation affects the xanthoxin dehydrogenase step in abscisic acid biosynthesis. Functional abscisic acid biosynthesis is critical for normal stomatal responses to changes in humidity in angiosperms,with wilty mutant plants having no increase in foliar abscisic acid levels in response to a doubling in vapour pressure deficit, and no closure of stomata)
Variants: the so-called wilty mutation affects the xanthoxin dehydrogenase step in abscisic acid biosynthesis. Functional abscisic acid biosynthesis is critical for normal stomatal responses to changes in humidity in angiosperms,with wilty mutant plants having no increase in foliar abscisic acid levels in response to a doubling in vapour pressure deficit, and no closure of stomata
Names used: ABA2; wilty

Endo, A.; Nelson, K.M.; Thoms, K.; Abrams, S.R.; Nambara, E.; Sato, Y. Functional characterization of xanthoxin dehydrogenase in rice (2014), J. Plant Physiol., 171, 1231-1240.
Organisms: Oryza sativa
Protein: Os03g0810800 (Q7XZH5)
Substrates and products: xanthoxin + NAD+ -> abscisic aldehyde + NADH + H+
Function: physiological function (expression of Oryza sativa ABA2 in an Arabidopsis Aba2 mutant rescues the Aba2 mutant phenotypes, characterized by reduced growth, increased water loss, and germination in the presence of paclobutrazol)
Expression: the transcript level does not change in response to treatment with abscisic acid or dehydration
Subunits: x * 29602, calculated
Molecular weight: 29601 Da
pI: 5.9 (calculated)
Cloning: expression in Escherichia coli
Names used: ABA2; Os03g0810800

Tian, Y.; Wang, H.; Zhang, Z.; Zhao, X.; Wang, Y.; Zhang, L. An RNA-seq analysis reveals differential transcriptional responses to different light qualities in leaf color of Camellia sinensis cv. Huangjinya (2022), J. Plant Growth Regul., 41, 612-627 .
Organisms: Camellia sinensis
Protein: A0A2H4X2U9 (cv. Huangjinya)
Function: evolution (the enzyme belongs to the short-chain dehydrogenase/reductase superfamily of enzymes); metabolism (the enzyme is involved in the carotenoid synthesis and metabolism. Transcriptional response of different light qualities in leaf coloration of cv. Huangjinya, RNA-seq analysis with three biological replicates identifies differentially expressed genes involved in pigment metabolism pathways. With regard to porphyrin and chlorophyll metabolism, the protochlorophyllide oxidoreductase (POR) is upregulated and chlorophyllase (Chlase) is downregulated under red light (RL) compared with white light (WL), which contributes to high chlorophyll content in cv. Huangjinya. The upregulated POR and magnesium chelatase H subunit (CHLH) are identified under red + blue light (RB). Blue light (BL) significantly promotes carotenoid biosynthesis, accompanied by the related upregulated genes. But upregulated xanthoxin dehydrogenase (ABA2) reduces carotenoid content under BL. Zeaxanthin epoxidase (ZEP) is upregulated and ABA2 is downregulated under RB, resulting in high accumulation of carotenoid content. BL and RL upregulated expressions of genes involved in flavonoid biosynthesis in cv. Huangjinya. Differential expressions of genes involved in flavonoid biosynthesis is considered as the results of leaf color change. In addition, the genes related to photosynthesis are downregulated under RL, whereas these are upregulated under BL when compared with WL. In conclusion, the effect of light quality on the leaf coloration of cv. Huangjinya is mainly dependent on chlorophyll content by altering corresponding genes expressions. RL may promote the accumulation of chlorophyll in cv. Huangjinya leaves by upregulating the expression of genes related to chlorophyll synthesis (e.g. POR) and downregulating expression of genes related to chlorophyll degradation (e.g. Chlase). BL can upregulate the expression of genes related to both biosynthesis (e.g. POR, hemA) and degradation (e.g. Chlase) of chlorophyll, resulting in little change in leaf color of cv. Huangjinya under BL when compared with WL. Upregulated genes involved in chlorophyll biosynthesis (e.g. POR, CHLH) induce greener color of cv. Huangjinya treated with RB)
Expression: down-regulated (zeaxanthin epoxidase (ZEP) is upregulated and ABA2 is downregulated under red + blue light (RB), resulting in high accumulation of carotenoid content); up-regulated (upregulated xanthoxin dehydrogenase (ABA2) reduces carotenoid content under blue light (BL))
Localisation: chloroplast
Source tissue: leaf
Cloning: library construction and transcriptome sequencing and analysis, RNA-seq enzyme expression analysis
Names used: ABA2; XDR